MNXR190792: CDP-diacylglycerol: myo-inositol 3-phosphatidyltransferase (18:1(11Z)/16:0)

Reaction: CMP (MNXM1103302) + 1-Phosphatidyl-D-myo-inositol (1-(11Z)-octadecenoyl,2-hexadecanoyl, 18:1(11Z)/16:0) (MNXM146483) = myo-inositol (MNXM1105941) + CDP-1-(9Z)-octadecenoyl,2-hexadecanoyl-sn-glycerol (MNXM146537)
Not balanced or not checked.
Compounds:
- CMP (MNXM1103302; chebi:60377), C9H12N3O8P, charge -2, SMILES NC1=NC(=O)N([C@@H]2O[C@H](COP(=O)([O-])[O-])[C@@H](O)[C@H]2O)C=C1
- 1-Phosphatidyl-D-myo-inositol (1-(11Z)-octadecenoyl,2-hexadecanoyl, 18:1(11Z)/16:0) (MNXM146483; biggM:pail18111Z160)
- myo-inositol (MNXM1105941; chebi:17268), C6H12O6, charge 0, SMILES O[C@H]1[C@H](O)[C@@H](O)[C@H](O)[C@@H](O)[C@H]1O
- CDP-1-(9Z)-octadecenoyl,2-hexadecanoyl-sn-glycerol (MNXM146537; biggM:cdp12dgr18111Z160)

The same reaction in each source database:
- BiGG CDIPT18111Z160 (CDP-diacylglycerol: myo-inositol 3-phosphatidyltransferase (18:1(11Z)/16:0)): CMP C9H12N3O8P + 2 H+ + 1-Phosphatidyl-D-myo-inositol (1-(11Z)-octadecenoyl,2-hexadecanoyl, 18:1(11Z)/16:0) = Myo-Inositol + CDP-1-(9Z)-octadecenoyl,2-hexadecanoyl-sn-glycerol
- ModelSEED rxn35155 (CDP-diacylglycerol: myo-inositol 3-phosphatidyltransferase (18:1(11Z)/16:0); R_CDIPT18111Z160): L-Inositol + CDP-1-(9Z)-octadecenoyl,2-hexadecanoyl-sn-glycerol = CMP + 2 H+ + 1-Phosphatidyl-D-myo-inositol (1-(11Z)-octadecenoyl,2-hexadecanoyl, 18:1(11Z)/16:0)
